# Ganglioside GM2(NeuGc)(d20:0)

SwissLipids class SLM:000758553.
Synonyms: N-acetyl-beta-D-galactosaminyl-(1->4)-[alpha-N-glycoloylneuraminosyl-(2->3)]-beta-D-galactosyl-(1->4)-beta-D-glucosyl-(1<->1')-ceramide(d20:0)(1-)
Parent class: N-acetyl-beta-D-galactosaminyl-(1->4)-[alpha-N-glycoloylneuraminosyl-(2->3)]-beta-D-galactosyl-(1->4)-beta-D-glucosyl-(11')-ceramide(1-)
Formula: C52H91N3O27R
SMILES: [C@@]1(O[C@H]2[C@H]([C@H](O[C@H]([C@@H]2O)O[C@@H]3[C@H](O[C@@H](OC[C@@H]([C@@H](CCCCCCCCCCCCCCCCC)O)NC(=O)*)[C@@H]([C@H]3O)O)CO)CO)O[C@H]4[C@@H]([C@H]([C@@H](O)[C@H](O4)CO)O)NC(C)=O)(O[C@H]([C@H](NC(=O)CO)[C@H](C1)O)[C@@H]([C@H](O)CO)O)C([O-])=O
ChEBI: CHEBI:142041
Lipid structures in the class: 85